C34-carboxyphthiodiolenone-PpsAE (cpd37007) in ModelSEED biochemistry

formula C48H88N3O12PR2S, charge 0; SMILES *[NH2+][C@@H](COP(=O)([O-])OCC(C)(C)[C@@H](O)C(=O)NCCC(=O)NCCSC(=O)C(C)C(=O)/C(C)=C/CCC[C@@H](O)C[C@H](O)CCCCCCCCCCCCCCCCCCCCC)C(*)=O

Synonyms: O-(S-C34-carboxyphthiodiolenoneylpantetheine-4'-phosphoryl)-L-serine residue; a C34-carboxyphthiodiolenone-[(phenol)carboxyphthiodiolenone synthase]

MetaCyc C34-carboxyphthiodiolenone-PpsAE; ChEBI 142237

Formed in:
- 5 NADPH + 10 H+ + 3 Malonyl-CoA + Behenoyl-ACPs <=> 2 H2O + 5 NADP + 5 CoA + 5 CO2 + C34-carboxyphthiodiolenone-PpsAE (rxn48082)
Consumed in:
- H2O + C34-carboxyphthiodiolenone-PpsAE <=> H+ + ACP + (4E,9R,11R)-9,11-dihydroxy-2,4-dimethyl-3-oxodotriacont-4-enoate (rxn42232, EC 3.1.2.M1)